Organism: Homo sapiens
Location: Cell membrane; Lipid-anchor; GPI-anchor
General function: Involved in immune response
Specific function: Ligand for the NKG2D receptor, together with at least ULBP1 and ULBP2. ULBPs activate multiple signaling pathways in primary NK cells, resulting in the production of cytokines and chemokines. Binding of ULBPs ligands to NKG2D induces calcium mobilization and activation of the JAK2, STAT5, ERK and PI3K kinase/Akt signal transduction pathway. Has lower affinity for NKG2D compared to ULBP1 and ULBP2 and induces weaker signaling responses than does ULBP2 or ULBP1
Domains: MHC_I (PF00129)

Associated metabolites:
Calcium

Gene Ontology:
Component: mhc class i protein complex; mhc protein complex; cell part; macromolecular complex; protein complex; membrane
Process: immune response; immune system process; antigen processing and presentation

References:
PMID 11239445, PMID 11827464, PMID 11491531, PMID 12753652, PMID 11754823

Protein: NKG2D ligand 3 (gene ULBP3, UniProt Q9BZM4, HMDBP07832, locus 6q25); also called ALCAN-gamma, N2DL-3, NKG2DL3, Retinoic acid early transcript 1N